Tetrahydrofolate biosynthesis: steps and enzymes across species

Class: Cofactor biosynthesis. Curated in 124 organisms.

Members:
- 4-aminobenzoate synthase (EC 1.3.3.-), 1 protein: L-tyrosyl-[protein] + L-ascorbate + L-lysyl-[protein] + 2 O2 = glycyl-[protein] + (S)-2-amino-6-oxohexanoyl-[protein] + 4-aminobenzoate + L-dehydroascorbate + 2 H2O + 2 H(+)
- Dihydroneopterin triphosphate diphosphatase (EC 3.6.1.67), 1 protein: 7,8-dihydroneopterin 3'-triphosphate + H2O = 7,8-dihydroneopterin 3'-phosphate + diphosphate + H(+)

Sub-pathway: 2-amino-4-hydroxy-6-hydroxymethyl-7,8-dihydropteridine diphosphate from 7,8-dihydroneopterin triphosphate
Step 1 of 4:
- Probable DHNTP pyrophosphohydrolase (EC 3.6.1.-), 3 proteins
Step 3 of 4:
- Dihydroneopterin aldolase (EC 4.1.2.25, 5.1.99.8), 14 proteins: 7,8-dihydroneopterin = 6-hydroxymethyl-7,8-dihydropterin + glycolaldehyde; 7,8-dihydroneopterin = 7,8-dihydromonapterin
- Dihydroneopterin aldolase (EC 4.1.2.25), 9 proteins: 7,8-dihydroneopterin = 6-hydroxymethyl-7,8-dihydropterin + glycolaldehyde
- Dihydroneopterin aldolase (EC 4.1.2.25, 5.1.99.8, 1.13.11.81), 4 proteins: 7,8-dihydroneopterin = 6-hydroxymethyl-7,8-dihydropterin + glycolaldehyde; 7,8-dihydroneopterin = 7,8-dihydromonapterin; 7,8-dihydroneopterin + O2 = 7,8-dihydroxanthopterin + glycolaldehyde + formate + H(+)
- Probable dihydroneopterin aldolase (EC 4.1.2.25), 4 proteins: 7,8-dihydroneopterin = 6-hydroxymethyl-7,8-dihydropterin + glycolaldehyde
- Folic acid synthesis protein fol1 (EC 4.1.2.25, 2.7.6.3, 2.5.1.15), 2 proteins: 7,8-dihydroneopterin = 6-hydroxymethyl-7,8-dihydropterin + glycolaldehyde; 6-hydroxymethyl-7,8-dihydropterin + ATP = (7,8-dihydropterin-6-yl)methyl diphosphate + AMP + H(+); (7,8-dihydropterin-6-yl)methyl diphosphate + 4-aminobenzoate = 7,8-dihydropteroate + diphosphate
- Folic acid synthesis protein FOL1 (EC 4.1.2.25, 2.7.6.3, 2.5.1.15), 2 proteins: 7,8-dihydroneopterin = 6-hydroxymethyl-7,8-dihydropterin + glycolaldehyde; 6-hydroxymethyl-7,8-dihydropterin + ATP = (7,8-dihydropterin-6-yl)methyl diphosphate + AMP + H(+); (7,8-dihydropterin-6-yl)methyl diphosphate + 4-aminobenzoate = 7,8-dihydropteroate + diphosphate
- Bifunctional folate synthesis protein (EC 4.1.2.25, 2.7.6.3), 2 proteins: 7,8-dihydroneopterin = 6-hydroxymethyl-7,8-dihydropterin + glycolaldehyde; 6-hydroxymethyl-7,8-dihydropterin + ATP = (7,8-dihydropterin-6-yl)methyl diphosphate + AMP + H(+)
- Dihydroneopterin aldolase 1 (EC 4.1.2.25), 1 protein: 7,8-dihydroneopterin = 6-hydroxymethyl-7,8-dihydropterin + glycolaldehyde
- Dihydroneopterin aldolase 2 (EC 4.1.2.25), 1 protein: 7,8-dihydroneopterin = 6-hydroxymethyl-7,8-dihydropterin + glycolaldehyde
- Probable dihydroneopterin aldolase 3 (EC 4.1.2.25), 1 protein: 7,8-dihydroneopterin = 6-hydroxymethyl-7,8-dihydropterin + glycolaldehyde
Step 4 of 4:
- 2-amino-4-hydroxy-6-hydroxymethyldihydropteridine pyrophosphokinase (EC 2.7.6.3), 23 proteins: 6-hydroxymethyl-7,8-dihydropterin + ATP = (7,8-dihydropterin-6-yl)methyl diphosphate + AMP + H(+)
- Folate synthesis bifunctional protein (EC 2.7.6.3, 2.5.1.15), 5 proteins: 6-hydroxymethyl-7,8-dihydropterin + ATP = (7,8-dihydropterin-6-yl)methyl diphosphate + AMP + H(+); (7,8-dihydropterin-6-yl)methyl diphosphate + 4-aminobenzoate = 7,8-dihydropteroate + diphosphate
- Folate synthesis bifunctional protein, mitochondrial (EC 2.7.6.3, 2.5.1.15), 2 proteins: 6-hydroxymethyl-7,8-dihydropterin + ATP = (7,8-dihydropterin-6-yl)methyl diphosphate + AMP + H(+); (7,8-dihydropterin-6-yl)methyl diphosphate + 4-aminobenzoate = 7,8-dihydropteroate + diphosphate
- Folic acid synthesis protein fol1 (EC 4.1.2.25, 2.7.6.3, 2.5.1.15), 2 proteins: 7,8-dihydroneopterin = 6-hydroxymethyl-7,8-dihydropterin + glycolaldehyde; 6-hydroxymethyl-7,8-dihydropterin + ATP = (7,8-dihydropterin-6-yl)methyl diphosphate + AMP + H(+); (7,8-dihydropterin-6-yl)methyl diphosphate + 4-aminobenzoate = 7,8-dihydropteroate + diphosphate
- Folic acid synthesis protein FOL1 (EC 4.1.2.25, 2.7.6.3, 2.5.1.15), 2 proteins: 7,8-dihydroneopterin = 6-hydroxymethyl-7,8-dihydropterin + glycolaldehyde; 6-hydroxymethyl-7,8-dihydropterin + ATP = (7,8-dihydropterin-6-yl)methyl diphosphate + AMP + H(+); (7,8-dihydropterin-6-yl)methyl diphosphate + 4-aminobenzoate = 7,8-dihydropteroate + diphosphate
- Bifunctional folate synthesis protein (EC 4.1.2.25, 2.7.6.3), 2 proteins: 7,8-dihydroneopterin = 6-hydroxymethyl-7,8-dihydropterin + glycolaldehyde; 6-hydroxymethyl-7,8-dihydropterin + ATP = (7,8-dihydropterin-6-yl)methyl diphosphate + AMP + H(+)
- Bifunctional protein FolKE (EC 2.7.6.3, 3.5.4.16), 2 proteins: 6-hydroxymethyl-7,8-dihydropterin + ATP = (7,8-dihydropterin-6-yl)methyl diphosphate + AMP + H(+); GTP + H2O = 7,8-dihydroneopterin 3'-triphosphate + formate + H(+)

Sub-pathway: 4-aminobenzoate from chorismate
Step 1 of 2:
- Aminodeoxychorismate synthase component 1 (EC 2.6.1.85), 6 proteins: chorismate + L-glutamine = 4-amino-4-deoxychorismate + L-glutamate
- Aminodeoxychorismate synthase component 2 (EC 2.6.1.85), 5 proteins: chorismate + L-glutamine = 4-amino-4-deoxychorismate + L-glutamate
- Aminodeoxychorismate synthase, chloroplastic (EC 2.6.1.85), 2 proteins: chorismate + L-glutamine = 4-amino-4-deoxychorismate + L-glutamate
- Probable aminodeoxychorismate synthase, chloroplastic (EC 2.6.1.85), 1 protein: chorismate + L-glutamine = 4-amino-4-deoxychorismate + L-glutamate
- Putative aminodeoxychorismate synthase (EC 2.6.1.85), 1 protein: chorismate + L-glutamine = 4-amino-4-deoxychorismate + L-glutamate
- Aminodeoxychorismate synthase (EC 2.6.1.85), 1 protein: chorismate + L-glutamine = 4-amino-4-deoxychorismate + L-glutamate
- Aminodeoxychorismate/anthranilate synthase component 2 (EC 2.6.1.85, 4.1.3.27), 1 protein: chorismate + L-glutamine = anthranilate + pyruvate + L-glutamate + H(+); chorismate + L-glutamine = 4-amino-4-deoxychorismate + L-glutamate
Step 2 of 2:
- Aminodeoxychorismate lyase (EC 4.1.3.38), 5 proteins: 4-amino-4-deoxychorismate = 4-aminobenzoate + pyruvate + H(+)
- D-amino-acid transaminase, chloroplastic (EC 2.6.1.21, 4.1.3.38), 1 protein: D-alanine + 2-oxoglutarate = D-glutamate + pyruvate; 4-amino-4-deoxychorismate = 4-aminobenzoate + pyruvate + H(+)
- Putative aminodeoxychorismate lyase (EC 4.1.3.38), 1 protein: 4-amino-4-deoxychorismate = 4-aminobenzoate + pyruvate + H(+)
- Bifunctional aminodeoxychorismate lyase / D-amino acid transaminase (EC 2.6.1.21, 4.1.3.38), 1 protein: 4-amino-4-deoxychorismate = 4-aminobenzoate + pyruvate + H(+); D-alanine + 2-oxoglutarate = D-glutamate + pyruvate

Sub-pathway: 7,8-dihydrofolate from 2-amino-4-hydroxy-6-hydroxymethyl-7,8-dihydropteridine diphosphate and 4-aminobenzoate
Step 1 of 2:
- Dihydropteroate synthase (EC 2.5.1.15), 32 proteins: (7,8-dihydropterin-6-yl)methyl diphosphate + 4-aminobenzoate = 7,8-dihydropteroate + diphosphate
- Folate synthesis bifunctional protein (EC 2.7.6.3, 2.5.1.15), 5 proteins: 6-hydroxymethyl-7,8-dihydropterin + ATP = (7,8-dihydropterin-6-yl)methyl diphosphate + AMP + H(+); (7,8-dihydropterin-6-yl)methyl diphosphate + 4-aminobenzoate = 7,8-dihydropteroate + diphosphate
- Dihydropteroate synthase type-1 (EC 2.5.1.15), 4 proteins: (7,8-dihydropterin-6-yl)methyl diphosphate + 4-aminobenzoate = 7,8-dihydropteroate + diphosphate
- Folate synthesis bifunctional protein, mitochondrial (EC 2.7.6.3, 2.5.1.15), 2 proteins: 6-hydroxymethyl-7,8-dihydropterin + ATP = (7,8-dihydropterin-6-yl)methyl diphosphate + AMP + H(+); (7,8-dihydropterin-6-yl)methyl diphosphate + 4-aminobenzoate = 7,8-dihydropteroate + diphosphate
- Folic acid synthesis protein fol1 (EC 4.1.2.25, 2.7.6.3, 2.5.1.15), 2 proteins: 7,8-dihydroneopterin = 6-hydroxymethyl-7,8-dihydropterin + glycolaldehyde; 6-hydroxymethyl-7,8-dihydropterin + ATP = (7,8-dihydropterin-6-yl)methyl diphosphate + AMP + H(+); (7,8-dihydropterin-6-yl)methyl diphosphate + 4-aminobenzoate = 7,8-dihydropteroate + diphosphate
- Folic acid synthesis protein FOL1 (EC 4.1.2.25, 2.7.6.3, 2.5.1.15), 2 proteins: 7,8-dihydroneopterin = 6-hydroxymethyl-7,8-dihydropterin + glycolaldehyde; 6-hydroxymethyl-7,8-dihydropterin + ATP = (7,8-dihydropterin-6-yl)methyl diphosphate + AMP + H(+); (7,8-dihydropterin-6-yl)methyl diphosphate + 4-aminobenzoate = 7,8-dihydropteroate + diphosphate
- Dihydropteroate synthase type-2 (EC 2.5.1.15), 2 proteins: (7,8-dihydropterin-6-yl)methyl diphosphate + 4-aminobenzoate = 7,8-dihydropteroate + diphosphate
- Probable bifunctional folylpolyglutamate synthase/dihydropteroate synthase (EC 6.3.2.17, 2.5.1.15), 2 proteins: (6S)-5,6,7,8-tetrahydrofolyl-(gamma-L-Glu)(n) + L-glutamate + ATP = (6S)-5,6,7,8-tetrahydrofolyl-(gamma-L-Glu)(n+1) + ADP + phosphate + H(+); (7,8-dihydropterin-6-yl)methyl diphosphate + 4-aminobenzoate = 7,8-dihydropteroate + diphosphate
- Dihydropteroate synthase type-3 (EC 2.5.1.15), 1 protein: (7,8-dihydropterin-6-yl)methyl diphosphate + 4-aminobenzoate = 7,8-dihydropteroate + diphosphate
- Bifunctional dihydropteroate synthase/dihydropteroate reductase (EC 1.5.8.-, 2.5.1.15), 1 protein: (7,8-dihydropterin-6-yl)methyl diphosphate + 4-aminobenzoate = 7,8-dihydropteroate + diphosphate; (6S)-5,6,7,8-tetrahydropteroate + NAD(+) = 7,8-dihydropteroate + NADH + H(+)
Step 2 of 2:
- Dihydrofolate synthase/folylpolyglutamate synthase (EC 6.3.2.12, 6.3.2.17), 7 proteins: 7,8-dihydropteroate + L-glutamate + ATP = 7,8-dihydrofolate + ADP + phosphate + H(+); (6S)-5,6,7,8-tetrahydrofolyl-(gamma-L-Glu)(n) + L-glutamate + ATP = (6S)-5,6,7,8-tetrahydrofolyl-(gamma-L-Glu)(n+1) + ADP + phosphate + H(+); 10-formyltetrahydrofolyl-(gamma-L-Glu)(n) + L-glutamate + ATP = 10-formyltetrahydrofolyl-(gamma-L-Glu)(n+1) + ADP + phosphate + H(+); (6R)-5,10-methylenetetrahydrofolyl-(gamma-L-Glu)(n) + L-glutamate + ATP = (6R)-5,10-methylenetetrahydrofolyl-(gamma-L-Glu)(n+1) + ADP + phosphate + H(+)

Sub-pathway: 7,8-dihydrofolate from folate
Step 1 of 1:
- Dihydrofolate synthetase (EC 6.3.2.12), 1 protein: 7,8-dihydropteroate + L-glutamate + ATP = 7,8-dihydrofolate + ADP + phosphate + H(+)

Sub-pathway: 5,6,7,8-tetrahydrofolate from 7,8-dihydrofolate
Step 1 of 1:
- Dihydrofolate reductase (EC 1.5.1.3), 55 proteins: (6S)-5,6,7,8-tetrahydrofolate + NADP(+) = 7,8-dihydrofolate + NADPH + H(+)
- Bifunctional dihydrofolate reductase-thymidylate synthase (EC 1.5.1.3, 2.1.1.45), 16 proteins: (6S)-5,6,7,8-tetrahydrofolate + NADP(+) = 7,8-dihydrofolate + NADPH + H(+); dUMP + (6R)-5,10-methylene-5,6,7,8-tetrahydrofolate = 7,8-dihydrofolate + dTMP
- Dihydrofolate reductase type 2 (EC 1.5.1.3), 3 proteins: (6S)-5,6,7,8-tetrahydrofolate + NADP(+) = 7,8-dihydrofolate + NADPH + H(+)
- Viral dihydrofolate reductase (EC 1.5.1.3), 3 proteins: (6S)-5,6,7,8-tetrahydrofolate + NADP(+) = 7,8-dihydrofolate + NADPH + H(+)
- Dihydrofolate reductase type 8 (EC 1.5.1.3), 2 proteins: (6S)-5,6,7,8-tetrahydrofolate + NADP(+) = 7,8-dihydrofolate + NADPH + H(+)
- Bifunctional dihydrofolate reductase-thymidylate synthase 1 (EC 1.5.1.3, 2.1.1.45), 1 protein: (6S)-5,6,7,8-tetrahydrofolate + NADP(+) = 7,8-dihydrofolate + NADPH + H(+); dUMP + (6R)-5,10-methylene-5,6,7,8-tetrahydrofolate = 7,8-dihydrofolate + dTMP
- Bifunctional dihydrofolate reductase-thymidylate synthase 2 (EC 1.5.1.3, 2.1.1.45), 1 protein: (6S)-5,6,7,8-tetrahydrofolate + NADP(+) = 7,8-dihydrofolate + NADPH + H(+); dUMP + (6R)-5,10-methylene-5,6,7,8-tetrahydrofolate = 7,8-dihydrofolate + dTMP
- Putative bifunctional dihydrofolate reductase-thymidylate synthase (EC 1.5.1.3, 2.1.1.45), 1 protein: (6S)-5,6,7,8-tetrahydrofolate + NADP(+) = 7,8-dihydrofolate + NADPH + H(+); dUMP + (6R)-5,10-methylene-5,6,7,8-tetrahydrofolate = 7,8-dihydrofolate + dTMP
- Dihydrofolate reductase type A10 (EC 1.5.1.3), 1 protein: (6S)-5,6,7,8-tetrahydrofolate + NADP(+) = 7,8-dihydrofolate + NADPH + H(+)
- Dihydrofolate reductase type A13 (EC 1.5.1.3), 1 protein: (6S)-5,6,7,8-tetrahydrofolate + NADP(+) = 7,8-dihydrofolate + NADPH + H(+)
- Dihydrofolate reductase type 1 (EC 1.5.1.3), 1 protein: (6S)-5,6,7,8-tetrahydrofolate + NADP(+) = 7,8-dihydrofolate + NADPH + H(+)
- Dihydrofolate reductase type 9 (EC 1.5.1.3), 1 protein: (6S)-5,6,7,8-tetrahydrofolate + NADP(+) = 7,8-dihydrofolate + NADPH + H(+)
- Dihydrofolate reductase type 5 (EC 1.5.1.3), 1 protein: (6S)-5,6,7,8-tetrahydrofolate + NADP(+) = 7,8-dihydrofolate + NADPH + H(+)
- Dihydrofolate reductase type 7 (EC 1.5.1.3), 1 protein: (6S)-5,6,7,8-tetrahydrofolate + NADP(+) = 7,8-dihydrofolate + NADPH + H(+)
- Dihydrofolate reductase type 15 (EC 1.5.1.3), 1 protein: (6S)-5,6,7,8-tetrahydrofolate + NADP(+) = 7,8-dihydrofolate + NADPH + H(+)
- Dihydrofolate reductase type 1 from Tn4003 (EC 1.5.1.3), 1 protein: (6S)-5,6,7,8-tetrahydrofolate + NADP(+) = 7,8-dihydrofolate + NADPH + H(+)
- Dihydrofolate reductase 1 (EC 1.5.1.3), 1 protein: (6S)-5,6,7,8-tetrahydrofolate + NADP(+) = 7,8-dihydrofolate + NADPH + H(+)
- Dihydrofolate reductase 2 (EC 1.5.1.3), 1 protein: (6S)-5,6,7,8-tetrahydrofolate + NADP(+) = 7,8-dihydrofolate + NADPH + H(+)
- Dihydrofolate reductase 2, mitochondrial (EC 1.5.1.3), 1 protein: (6S)-5,6,7,8-tetrahydrofolate + NADP(+) = 7,8-dihydrofolate + NADPH + H(+)
- Dihydrofolate reductase type 3 (EC 1.5.1.3), 1 protein: (6S)-5,6,7,8-tetrahydrofolate + NADP(+) = 7,8-dihydrofolate + NADPH + H(+)
- Dihydrofolate reductase type 6 (EC 1.5.1.3), 1 protein: (6S)-5,6,7,8-tetrahydrofolate + NADP(+) = 7,8-dihydrofolate + NADPH + H(+)
- Dihydrofolate reductase HdrA (EC 1.5.1.3), 1 protein: (6S)-5,6,7,8-tetrahydrofolate + NADP(+) = 7,8-dihydrofolate + NADPH + H(+)
- Dihydrofolate reductase HdrB (EC 1.5.1.3), 1 protein: (6S)-5,6,7,8-tetrahydrofolate + NADP(+) = 7,8-dihydrofolate + NADPH + H(+)
- Putative dihydrofolate reductase (EC 1.5.1.3), 1 protein: (6S)-5,6,7,8-tetrahydrofolate + NADP(+) = 7,8-dihydrofolate + NADPH + H(+)
